A drug

Properties
  Formula: C22H23N3O3S
  Exact mass: 409.1460
  Mol weight: 409.50

Efficacy
  Dementia therapeutic agent, Serotonin 5-HT6 receptor antagonist

Targets
  HTR6

Pathways of the targets
  Calcium signaling pathway (hsa04020)
  Neuroactive ligand-receptor interaction (hsa04080)
  Serotonergic synapse (hsa04726)

The drug described above: Cerlapirdine (USAN)
KEGG drug D10099

Classification
  Target-based classification of drugs > G Protein-coupled receptors > Rhodopsin family > Serotonin > HTR6

Comment
  Treatment of Alzheimer's disease
  Chemical structure group: DG01337

Cross-references
  CAS: 925448-93-7
  PubChem: 135626817
  LigandBox: D10099
